SynGO synapse annotation of Dlg1
GO-CAM causal activity model. Organism: Rattus norvegicus.
Rationale: In layer II-III neurons of somatosenosry cortex, SAP97 localizes to the postsynaptic density of asymmetrical, excitatory synapses (Figure 6). SAP97 is also found in the dendritic cytoplasm. SAP97 antibody for immunogold labeling: A new antibody against SAP97 was generated by this group targeting the first 105 amino acids of SAP97, a region that does not contain sequence similarity to SAP102, PSD-95, PSD-93 or other known proteins. Antibody characterization and validation is shown is Figure 1. 29/01/2018 Pim - The more specific term 'anchored component of ... membrane' was NOT selected because: "the general consensus is that SAP-97 and SAP-102 are not lipid anchored but PSD-95 and PSD-93 are (See PMID 10779526). However, there is some evidence that some alternatively spliced isoforms of SAP-97 are palmitoylated (PMID 19357261).". Experimental description: Electron microscopy: male Sprague-Dawley rats (Charles River, Raleigh, NC)
Gene products: Dlg1

Annotated activities:
1. activity of Dlg1 [PMID 11029631]
   occurs in: postsynaptic density, intracellular component (part of glutamatergic synapse (part of cerebral cortex)) [PMID 11029631]